Cbr4, carbonyl reductase 4 (Rattus norvegicus)

Lipid-related gene in the LIPID MAPS Proteome Database (LMP013415). Gene ID 359725. UniProt Q7TS56.

Map Location: 16p12
EC Number: 1.-.-.-
Function: The heteroteramer with HSD17B8 has NADH-dependent 3- ketoacyl-acyl carrier protein reductase activity. May play a role in biosynthesis of fatty acids in mitochondria. The homotetramer may act as NADPH-dependent quinone reductase. Has broad substrate specificity and reduces 9,10-phenanthrenequinone, 1,4-benzoquinone and various other o-quinones and p-quinones (in vitro) (By similarity)
Pathway: Lipid metabolism; fatty acid biosynthesis.
Similarity: Belongs to the short-chain dehydrogenases/reductases (SDR) family
Subcellular Location: Mitochondrion matrix .
Subunit: Homotetramer. Heterotetramer with HSD17B8; contains two molecules of HSD17B8 and CBR4 (By similarity)
GO function: NADPH binding (ISS); NADPH dehydrogenase (quinone) activity (ISS); quinone binding (ISS)
GO process: fatty acid biosynthetic process (IEA)
GO component: mitochondrial matrix (ISS)
Domains: Glucose/ribitol dehydrogenase; NAD(P)-binding domain; Short-chain dehydrogenase/reductase SDR; Short-chain dehydrogenase/reductase, conserved site